Candidate Homo sapiens genes, from OCR of the figure and alias matching: HLA-DRB1, BHMT, MTHFR, CBS

Caption: Folate cycle, methionine cycle, and transsulfuration pathway. Copyright © 2005. Adapted with permission from Davis SR, Quinlivan EP, Shelnutt KP, et al. Homocysteine synthesis is elevated but total remethylation is unchanged by the methylenetetrahydrofolate reductase 677C->T polymorphism and by dietary folate restriction in young women. J Nutr. 2005;135(5):1045–1050.Notes: This schematic is of the folate cycle (left), methionine cycle (right), and transsulfuration pathway (bottom), with homocysteine being the common substance to all three. Folic acid (synthetic) is converted by DHFR to dihydrofolic acid (dietary), which is converted by DHFR to THF, which enters the folate cycle: THF →N5,N10-methylene THF → N5-methyl THF → THF. In this last step, vitamin B12 is required as a cofactor for MS. With low or absent vitamin B12, this last step is hindered leading to the methylfolate trap with elevated CH3-THF. Homocysteine metabolism: homocysteine is produced in the methionine cycle by the deadenosylation/hydration of AdoHcy, and is either remethylated to methionine, by the methionine cycle or catabolized to cysteine, by the transsulfuration pathway. Note the AdoHcy deadenosylation/hydration to Hcy is a reversible reaction favoring homocysteine adenosylation/hydration to AdoHcy. Methyl groups produced by AdoMet demethylation to AdoHcy are used for nucleic acid, protein, lipid, and neurotransmitter biosynthesis. Cysteine is a nonessential amino acid used in the biosynthesis of proteins, glutathione, coenzyme A, taurine, and inorganic sulfur. Glutathione is an antioxidant that protects cells from ROS.Abbreviations: AdoHcy, S-adenosylhomocysteine; AdoMet, S-adenosylmethionine; BHMT, betaine-homocysteine methyltransferase; CBS, cystathionine β-synthase; CGL, cystathionine gamma-lyase; CH2THF, methylenetetrahydrofolate; -CH3, methyl group; CH3THF methyl tetrahydrofolate; DHFR, dihydrofolate reductase; MAT, methionine adenosyltransferases; MS, methionine synthase; MTHFR, methylenetetrahydrofolate reductase; PLP, pyridoxal phosphate (the active form of vitamin B6, pyridoxine); ROS, reactive oxygen species; SAHH, S-adenosylhomocysteine hydrolase; SHMT, serine hydroxymethyltransferase; THF, tetrahydrofolate.
Paper: Cobalamin deficiency, hyperhomocysteinemia, and dementia. Steven F Werder. Neuropsychiatr Dis Treat. 2010;6:159-195. PMC2874340, Figure 1
Pathway figure: Folate cycle, methionine cycle, and transsulfuration pathway
